Pathway figure: Hedgehog signaling pathway in CSCs
Paper: The roles of cancer stem cells and therapeutic implications in melanoma. Xiaoli Mu, et al. Front Immunol. 2024;15(NA). PMC11602477, F3
Possible Homo sapiens genes, matched automatically to the figure's text: SHH, PTCH1, SMO, SUFU, GLI1, GLI2

Caption: Hedgehog signaling pathway in CSCs. (By Figdraw). Hh ligands (such as Sonic Hedgehog, Indian Hedgehog, and Desert Hedgehog) bind to the Patched-1 (Ptch1) receptor, relieving its inhibition on Smoothened (Smo). This leads to the activation of downstream signaling cascades, including the Glioma-associated oncogene homolog (Gli) transcription factors. In CSCs, dysregulated Hh signaling can promote self-renewal, proliferation, survival, and resistance to therapy. Additionally, the Hh pathway has been implicated in maintaining the stemness and plasticity of CSCs, as well as promoting tumor initiation, progression, and metastasis
